# fibrosin-1-like protein
KEGG ortholog K26254
Symbol: FBRSL1

Pathways
Polycomb repressive complex (map03083)

Functional classification
KEGG Orthology (KO) > Brite Hierarchies > Protein families: genetic information processing > Chromosome and associated proteins
Chromosome and associated proteins > Eukaryotic type > Histone modification proteins > Polycomb repressive complex (PRC) and associated proteins > Noncanonical PRC1 (PRC1.3/1.5)

Genes in model organisms
Homo sapiens (human): FBRSL1
Mus musculus (house mouse): Fbrsl1
Rattus norvegicus (rat): Fbrsl1
Danio rerio (zebrafish): fbrsl1

References
Pauli S et al. Comparing a Novel Malformation Syndrome Caused by Pathogenic Variants in FBRSL1 to AUTS2 Syndrome. Front Cell Dev Biol 9:779009 (2021) doi:10.3389/fcell.2021.779009
